Organism: Pyrococcus furiosus (strain ATCC 43587 / DSM 3638 / JCM 8422 / Vc1)

Member: Probable cobalamin biosynthesis protein CobD, gene cobD (PF0296), UniProt Q8U403
  Location: Cell membrane; Multi-pass membrane protein
  Function: Converts cobyric acid to cobinamide by the addition of aminopropanol on the F carboxylic group.
  Evidence for the pathway: by sequence model
Member: Probable cobyric acid synthase, gene cobQ (PF0301), UniProt Q8U3Z8
  Function: Catalyzes amidations at positions B, D, E, and G on adenosylcobyrinic A,C-diamide. NH(2) groups are provided by glutamine, and one molecule of ATP is hydrogenolyzed for each amidation.
  Evidence for the pathway: by sequence model

Sub-pathway: adenosylcobalamin from cob(II)yrinate a,c-diamide
Step 7 of 7: Adenosylcobinamide-GDP ribazoletransferase, gene cobS (PF0299), UniProt Q8U400, EC 2.7.8.26
  alpha-ribazole + adenosylcob(III)inamide-GDP = adenosylcob(III)alamin + GMP + H(+) [RHEA:16049]
  alpha-ribazole 5'-phosphate + adenosylcob(III)inamide-GDP = adenosylcob(III)alamin 5'-phosphate + GMP + H(+) [RHEA:23560]
  Cofactors: Mg(2+)
  Location: Cell membrane; Multi-pass membrane protein
  Function: Joins adenosylcobinamide-GDP and alpha-ribazole to generate adenosylcobalamin (Ado-cobalamin). Also synthesizes adenosylcobalamin 5'-phosphate from adenosylcobinamide-GDP and alpha-ribazole 5'-phosphate.
  Evidence for the pathway: by sequence model

Pathway: adenosylcobalamin biosynthesis (cofactor biosynthesis) in Pyrococcus furiosus (strain ATCC 43587 / DSM 3638 / JCM 8422 / Vc1).
